# Golgi pH regulator
KEGG ortholog K22193
Symbol: GPR89, GPHR

[Functional classification]
KEGG Orthology (KO) > Brite Hierarchies > Protein families: signaling and cellular processes > Transporters
Transporters > Other transporters > Pores ion channels

[Genes in model organisms]
Homo sapiens (human): GPHRB, GPHRA
Mus musculus (house mouse): Gphr
Drosophila melanogaster (fruit fly): GPHR
Caenorhabditis elegans (nematode): C11H1.2, gphr-1
Rattus norvegicus (rat): Gphra
Danio rerio (zebrafish): gphra

[Cross-references]
GO: 0008308
TC: 1.A.38

[References]
Maeda Y et al. GPHR is a novel anion channel critical for acidification and functions of the Golgi apparatus. Nat Cell Biol 10:1135-45 (2008) PMID:18794847
